Caption: The coagulation pathway and its relationship to the fibrinolytic system (modification of reference []). In the coagulation cascade, the activation of factor X is initiated by both extrinsic and intrinsic pathways, which converge in the formation of a fibrin plug, which is degraded by plasmin in the fibrinolytic system. Activated factors are indicated with a lowercase “a”.
Paper: Cerebral Thromboembolism after Lobectomy for Lung Cancer: Pathological Diagnosis and Mechanism of Thrombus Formation. Hirotsugu Hashimoto, et al. Cancers (Basel). 2019 Apr;11(4):488. PMC6521235, Figure 1
Pathway figure: The coagulation pathway and its relationship to the fibrinolytic system (modification of reference [])
